Curated chemical-gene interactions, Comparative Toxicogenomics Database
Organism: organism not stated

Interactions in context:
- the compound binds to and results in increased activity of SMO protein (PMID 22397755)

Compound: purmorphamine (MeSH C470893)
